BORC complex
Organism: Homo sapiens
Complex Portal accession: CPX-5029
Also called: BLOC-one-related complex; Lysosome-Related Organelles complex-1; BLOC-1-related complex; BLOC1-related complex

Lysosome associated multi-subunit protein complex that promotes lysosome positioning at the cytosolic face of lysosomal membrane through coupling to the small GTPase ARL8B (Q9NVJ2). This initiates a chain of interactions that promotes the kinesin-dependent movement of lysosomes toward the plus ends of microtubules in the peripheral cytoplasm. BORC interacts with the Ragulator complex (CPX-4741) to regulate late endosomal/lysosomal size in response to glucose levels.

Properties: BORC associates with the cytoplasmic portion of the lysosomal membrane, at least partially through an N‐terminal myristoyl group on BORCS5 (Myrlysin).

Gene Ontology: regulation of lysosome size (GO:0062196); regulation of endosome size (GO:0051036); BORC complex (GO:0099078); lysosome localization (GO:0032418); cytoplasmic side of lysosomal membrane (GO:0098574); organelle transport along microtubule (GO:0072384)

Components:
- SNAPIN (SNARE-associated protein Snapin, UniProt O95295)
- BLOC1S1 (Biogenesis of lysosome-related organelles complex 1 subunit 1, UniProt P78537)
- BLOC1S2 (Biogenesis of lysosome-related organelles complex 1 subunit 2, UniProt Q6QNY1)
- BORCS5 (BLOC-1-related complex subunit 5, UniProt Q969J3)
- BORCS7 (BLOC-1-related complex subunit 7, UniProt Q96B45)
- BORCS8 (BLOC-1-related complex subunit 8, UniProt Q96FH0)
- BORCS6 (BLOC-1-related complex subunit 6, UniProt Q96GS4)
- KXD1 (KxDL motif-containing protein 1, UniProt Q9BQD3)

Evidence: biological system reconstruction evidence based on inference from background scientific knowledge used in manual assertion (ECO:0005547)
References: PMID 25898167